Candidate Homo sapiens genes, from OCR of the figure and alias matching: GNAQ, NF1, NRAS, MDM2, CDK4

Caption: The occurrence and development of melanoma are closely related to multiple signaling pathway mechanisms
Paper: Natural products as therapeutics for malignant melanoma: preclinical evidence and mechanism . Hongjin Gao, et al. Front Pharmacol. 2025;16(NA). PMC12417409, F1
Pathway figure: Natural products as therapeutics for malignant melanoma: preclinical evidence and mechanism
